# 4-phosphoerythronate dehydrogenase
EC 1.1.1.290
Class: Oxidoreductases > Acting on the CH-OH group of donors > With NAD+ or NADP+ as acceptor
Systematic name: 4-phospho-D-erythronate:NAD+ 2-oxidoreductase
Also called: PdxB; PdxB 4PE dehydrogenase; 4-O-phosphoerythronate dehydrogenase; 4PE dehydrogenase; erythronate-4-phosphate dehydrogenase

## Reaction
4-phospho-D-erythronate + NAD+ = (3R)-3-hydroxy-2-oxo-4-phosphooxybutanoate + NADH + H+

## Reactions in KEGG
4-Phospho-D-erythronate + NAD+ <=> 2-Oxo-3-hydroxy-4-phosphobutanoate + NADH + H+ (R04210)

## Substrates
4-phospho-D-erythronate; NAD+

## Products
(3R)-3-hydroxy-2-oxo-4-phosphooxybutanoate; NADH; H+

## Pathways
Vitamin B6 metabolism (map00750)
Metabolic pathways (map01100)

## Comment
This enzyme catalyses a step in a bacterial pathway for the biosynthesis of pyridoxal 5'-phosphate. The enzyme contains a tightly-bound NAD(H) cofactor that is not re-oxidized by free NAD+. In order to re-oxidize the cofactor and restore enzyme activity, the enzyme catalyses the reduction of a 2-oxo acid (such as 2-oxoglutarate, oxaloacetate, or pyruvate) to the respective (R)-hydroxy acid [6]. cf. EC 1.1.1.399, 2-oxoglutarate reductase.

## Orthologs
erythronate-4-phosphate dehydrogenase (pdxB, K03473): E. coli pdxB

## History
EC 1.1.1.290 created 2006, modified 2016

## References
Lam HM and Winkler ME. Metabolic relationships between pyridoxine (vitamin B6) and serine biosynthesis in Escherichia coli K-12. J Bacteriol 172:6518-28 (1990) PMID:2121717
Pease AJ et al. Positive growth rate-dependent regulation of the pdxA, ksgA, and pdxB genes of Escherichia coli K-12. J Bacteriol 184:1359-69 (2002) PMID:11844765
Zhao G and Winkler ME. A novel alpha-ketoglutarate reductase activity of the serA-encoded 3-phosphoglycerate dehydrogenase of Escherichia coli K-12 and its possible implications for human 2-hydroxyglutaric aciduria. J Bacteriol 178:232-9 (1996) PMID:8550422
Grant GA. A new family of 2-hydroxyacid dehydrogenases. Biochem Biophys Res Commun 165:1371-4 (1989) PMID:2692566
Schoenlein PV et al. Divergent transcription of pdxB and homology between the pdxB and serA gene products in Escherichia coli K-12. J Bacteriol 171:6084-92 (1989) PMID:2681152
Rudolph J et al. Multiple turnovers of the nicotino-enzyme PdxB require alpha-keto acids as cosubstrates. Biochemistry 49:9249-55 (2010) PMID:20831184
